Reaction: linoleoyl-CoA,ferrocytochrome b5:oxygen oxidoreductase (6,7 cis-dehydrogenating)
KEGG reaction R03814

Equation:
Linoleoyl-CoA + 2 Ferrocytochrome b5 + Oxygen + 2 H+ <=> gamma-Linolenoyl-CoA + 2 Ferricytochrome b5 + 2 H2O

Compounds:
  H2O (C00001, H2O)
  Oxygen (C00007, O2)
  H+ (C00080, H)
  Ferricytochrome b5 (C00996)
  Ferrocytochrome b5 (C00999)
  Linoleoyl-CoA (C02050, C39H66N7O17P3S)
  gamma-Linolenoyl-CoA (C03035, C39H64N7O17P3S)

Substrate-product pairs:
  Linoleoyl-CoA / gamma-Linolenoyl-CoA (RC00917)

Pathways:
  Biosynthesis of unsaturated fatty acids (map01040)
  Metabolic pathways (map01100)
  Fatty acid metabolism (map01212)

Enzymes:
  1.14.99.26 2-hydroxypyridine 5-monooxygenase (EC 1.14.19.3)

Orthologs:
  acyl-CoA 6-desaturase (Delta-6 desaturase) (FADS2, K10226): human FADS2

Cross-references:
  RHEA: 47143
